# 3-Deoxy-lyxo-heptulosaric acid
KEGG compound C21044
Also called: 3-Deoxy-D-lyxo-hept-2-ulopyranosaric acid

Properties
  Formula: C7H10O8
  Exact mass: 222.0376
  Mol weight: 222.1495

Cross-references
  PubChem: 254816269
  ChEBI: 190722
